Reaction: 5,10-methylenetetrahydromethanopterin (MNXM1103747) + 3-methyl-2-oxobutanoate (MNXM732866) + H2O (WATER) = 5,6,7,8-tetrahydromethanopterin (MNXM1103753) + 2-dehydropantoate (MNXM959)
Mass and charge balanced.

The same reaction in each source database:
- MetaCyc: 5,10-methylene-tetrahydromethanopterin + 3-methyl-2-oxobutanoate + H2O => 2-dehydropantoate + tetrahydromethanopterin
- ModelSEED: H2O + 3-Methyl-2-oxobutanoate + 5,10-Methylenetetrahydromethanopterin = 2-Dehydropantoate + H4MPT

Names: 3-methyl-2-oxobutanoate hydroxymethyltransferase
EC numbers: 2.1.2.11 (3-methyl-2-oxobutanoate hydroxymethyltransferase)
Source identifiers: MetaCyc RXN-15635, ModelSEED rxn46480
MetaNetX MNXR119508
